Curated chemical-gene interactions, Comparative Toxicogenomics Database (part 8 of 10)
Organism: Homo sapiens

- [the compound co-treated with 4-(5-benzo(1,3)dioxol-5-yl-4-pyridin-2-yl-1H-imidazol-2-yl)benzamide co-treated with FGF2 protein] results in increased expression of IRGQ protein (PMID 37664457)
- [the compound co-treated with 4-(5-benzo(1,3)dioxol-5-yl-4-pyridin-2-yl-1H-imidazol-2-yl)benzamide co-treated with FGF2 protein] results in increased expression of ISOC1 protein (PMID 37664457)
- [the compound co-treated with 4-(5-benzo(1,3)dioxol-5-yl-4-pyridin-2-yl-1H-imidazol-2-yl)benzamide co-treated with FGF2 protein] results in increased expression of IST1 protein (PMID 37664457)
- [the compound co-treated with 4-(5-benzo(1,3)dioxol-5-yl-4-pyridin-2-yl-1H-imidazol-2-yl)benzamide co-treated with FGF2 protein] results in increased expression of ISYNA1 protein (PMID 37664457)
- [the compound co-treated with 4-(5-benzo(1,3)dioxol-5-yl-4-pyridin-2-yl-1H-imidazol-2-yl)benzamide co-treated with FGF2 protein] results in increased expression of ITGA2 protein (PMID 37664457)
- [the compound co-treated with 4-(5-benzo(1,3)dioxol-5-yl-4-pyridin-2-yl-1H-imidazol-2-yl)benzamide co-treated with FGF2 protein] results in increased expression of JPT2 protein (PMID 37664457)
- [the compound co-treated with 4-(5-benzo(1,3)dioxol-5-yl-4-pyridin-2-yl-1H-imidazol-2-yl)benzamide co-treated with FGF2 protein] results in increased expression of KHSRP protein (PMID 37664457)
- [the compound co-treated with 4-(5-benzo(1,3)dioxol-5-yl-4-pyridin-2-yl-1H-imidazol-2-yl)benzamide co-treated with FGF2 protein] results in increased expression of KIF21A protein (PMID 37664457)
- [the compound co-treated with 4-(5-benzo(1,3)dioxol-5-yl-4-pyridin-2-yl-1H-imidazol-2-yl)benzamide co-treated with FGF2 protein] results in increased expression of KIF5B protein (PMID 37664457)
- [the compound co-treated with 4-(5-benzo(1,3)dioxol-5-yl-4-pyridin-2-yl-1H-imidazol-2-yl)benzamide co-treated with FGF2 protein] results in increased expression of KYAT3 protein (PMID 37664457)
- [the compound co-treated with 4-(5-benzo(1,3)dioxol-5-yl-4-pyridin-2-yl-1H-imidazol-2-yl)benzamide co-treated with FGF2 protein] results in increased expression of LAMP2 protein (PMID 37664457)
- [the compound co-treated with 4-(5-benzo(1,3)dioxol-5-yl-4-pyridin-2-yl-1H-imidazol-2-yl)benzamide co-treated with FGF2 protein] results in increased expression of LAMTOR2 protein (PMID 37664457)
- [the compound co-treated with 4-(5-benzo(1,3)dioxol-5-yl-4-pyridin-2-yl-1H-imidazol-2-yl)benzamide co-treated with FGF2 protein] results in increased expression of LAMTOR5 protein (PMID 37664457)
- [the compound co-treated with 4-(5-benzo(1,3)dioxol-5-yl-4-pyridin-2-yl-1H-imidazol-2-yl)benzamide co-treated with FGF2 protein] results in increased expression of LANCL1 protein (PMID 37664457)
- [the compound co-treated with 4-(5-benzo(1,3)dioxol-5-yl-4-pyridin-2-yl-1H-imidazol-2-yl)benzamide co-treated with FGF2 protein] results in increased expression of LAP3 protein (PMID 37664457)
- [the compound co-treated with 4-(5-benzo(1,3)dioxol-5-yl-4-pyridin-2-yl-1H-imidazol-2-yl)benzamide co-treated with FGF2 protein] results in increased expression of LBR protein (PMID 37664457)
- [the compound co-treated with 4-(5-benzo(1,3)dioxol-5-yl-4-pyridin-2-yl-1H-imidazol-2-yl)benzamide co-treated with FGF2 protein] results in increased expression of LEO1 protein (PMID 37664457)
- [the compound co-treated with 4-(5-benzo(1,3)dioxol-5-yl-4-pyridin-2-yl-1H-imidazol-2-yl)benzamide co-treated with FGF2 protein] results in increased expression of LFNG protein (PMID 37664457)
- [the compound co-treated with 4-(5-benzo(1,3)dioxol-5-yl-4-pyridin-2-yl-1H-imidazol-2-yl)benzamide co-treated with FGF2 protein] results in increased expression of LIN28B protein (PMID 37664457)
- [the compound co-treated with 4-(5-benzo(1,3)dioxol-5-yl-4-pyridin-2-yl-1H-imidazol-2-yl)benzamide co-treated with FGF2 protein] results in increased expression of LLGL1 protein (PMID 37664457)
- [the compound co-treated with 4-(5-benzo(1,3)dioxol-5-yl-4-pyridin-2-yl-1H-imidazol-2-yl)benzamide co-treated with FGF2 protein] results in increased expression of LMAN1 protein (PMID 37664457)
- [the compound co-treated with 4-(5-benzo(1,3)dioxol-5-yl-4-pyridin-2-yl-1H-imidazol-2-yl)benzamide co-treated with FGF2 protein] results in increased expression of LMNB1 protein (PMID 37664457)
- [the compound co-treated with 4-(5-benzo(1,3)dioxol-5-yl-4-pyridin-2-yl-1H-imidazol-2-yl)benzamide co-treated with FGF2 protein] results in increased expression of LRRC40 protein (PMID 37664457)
- [the compound co-treated with 4-(5-benzo(1,3)dioxol-5-yl-4-pyridin-2-yl-1H-imidazol-2-yl)benzamide co-treated with FGF2 protein] results in increased expression of LSM2 protein (PMID 37664457)
- [the compound co-treated with 4-(5-benzo(1,3)dioxol-5-yl-4-pyridin-2-yl-1H-imidazol-2-yl)benzamide co-treated with FGF2 protein] results in increased expression of LSM4 protein (PMID 37664457)
- [the compound co-treated with 4-(5-benzo(1,3)dioxol-5-yl-4-pyridin-2-yl-1H-imidazol-2-yl)benzamide co-treated with FGF2 protein] results in increased expression of LSM7 protein (PMID 37664457)
- [the compound co-treated with 4-(5-benzo(1,3)dioxol-5-yl-4-pyridin-2-yl-1H-imidazol-2-yl)benzamide co-treated with FGF2 protein] results in increased expression of LSM8 protein (PMID 37664457)
- [the compound co-treated with 4-(5-benzo(1,3)dioxol-5-yl-4-pyridin-2-yl-1H-imidazol-2-yl)benzamide co-treated with FGF2 protein] results in increased expression of LUC7L2 protein (PMID 37664457)
- [the compound co-treated with 4-(5-benzo(1,3)dioxol-5-yl-4-pyridin-2-yl-1H-imidazol-2-yl)benzamide co-treated with FGF2 protein] results in increased expression of LUC7L3 protein (PMID 37664457)
- [the compound co-treated with 4-(5-benzo(1,3)dioxol-5-yl-4-pyridin-2-yl-1H-imidazol-2-yl)benzamide co-treated with FGF2 protein] results in increased expression of LZTFL1 protein (PMID 37664457)
- [the compound co-treated with 4-(5-benzo(1,3)dioxol-5-yl-4-pyridin-2-yl-1H-imidazol-2-yl)benzamide co-treated with FGF2 protein] results in increased expression of MACROH2A1 protein (PMID 37664457)
- [the compound co-treated with 4-(5-benzo(1,3)dioxol-5-yl-4-pyridin-2-yl-1H-imidazol-2-yl)benzamide co-treated with FGF2 protein] results in increased expression of MACROH2A2 protein (PMID 37664457)
- [the compound co-treated with 4-(5-benzo(1,3)dioxol-5-yl-4-pyridin-2-yl-1H-imidazol-2-yl)benzamide co-treated with FGF2 protein] results in increased expression of MAN2B1 protein (PMID 37664457)
- [the compound co-treated with 4-(5-benzo(1,3)dioxol-5-yl-4-pyridin-2-yl-1H-imidazol-2-yl)benzamide co-treated with FGF2 protein] results in increased expression of MAP1B protein (PMID 37664457)
- [the compound co-treated with 4-(5-benzo(1,3)dioxol-5-yl-4-pyridin-2-yl-1H-imidazol-2-yl)benzamide co-treated with FGF2 protein] results in increased expression of MAP2K2 protein (PMID 37664457)
- [the compound co-treated with 4-(5-benzo(1,3)dioxol-5-yl-4-pyridin-2-yl-1H-imidazol-2-yl)benzamide co-treated with FGF2 protein] results in increased expression of MAP2 protein (PMID 37664457)
- [the compound co-treated with 4-(5-benzo(1,3)dioxol-5-yl-4-pyridin-2-yl-1H-imidazol-2-yl)benzamide co-treated with FGF2 protein] results in increased expression of MAPK1 protein (PMID 37664457)
- [the compound co-treated with 4-(5-benzo(1,3)dioxol-5-yl-4-pyridin-2-yl-1H-imidazol-2-yl)benzamide co-treated with FGF2 protein] results in increased expression of MAPK8IP3 protein (PMID 37664457)
- [the compound co-treated with 4-(5-benzo(1,3)dioxol-5-yl-4-pyridin-2-yl-1H-imidazol-2-yl)benzamide co-treated with FGF2 protein] results in increased expression of MAPRE2 protein (PMID 37664457)
- [the compound co-treated with 4-(5-benzo(1,3)dioxol-5-yl-4-pyridin-2-yl-1H-imidazol-2-yl)benzamide co-treated with FGF2 protein] results in increased expression of MARCKSL1 protein (PMID 37664457)
- [the compound co-treated with 4-(5-benzo(1,3)dioxol-5-yl-4-pyridin-2-yl-1H-imidazol-2-yl)benzamide co-treated with FGF2 protein] results in increased expression of MARCKS protein (PMID 37664457)
- [the compound co-treated with 4-(5-benzo(1,3)dioxol-5-yl-4-pyridin-2-yl-1H-imidazol-2-yl)benzamide co-treated with FGF2 protein] results in increased expression of MAT2B protein (PMID 37664457)
- [the compound co-treated with 4-(5-benzo(1,3)dioxol-5-yl-4-pyridin-2-yl-1H-imidazol-2-yl)benzamide co-treated with FGF2 protein] results in increased expression of MDK protein (PMID 37664457)
- [the compound co-treated with 4-(5-benzo(1,3)dioxol-5-yl-4-pyridin-2-yl-1H-imidazol-2-yl)benzamide co-treated with FGF2 protein] results in increased expression of MESD protein (PMID 37664457)
- [the compound co-treated with 4-(5-benzo(1,3)dioxol-5-yl-4-pyridin-2-yl-1H-imidazol-2-yl)benzamide co-treated with FGF2 protein] results in increased expression of MEX3A protein (PMID 37664457)
- [the compound co-treated with 4-(5-benzo(1,3)dioxol-5-yl-4-pyridin-2-yl-1H-imidazol-2-yl)benzamide co-treated with FGF2 protein] results in increased expression of MFAP1 protein (PMID 37664457)
- [the compound co-treated with 4-(5-benzo(1,3)dioxol-5-yl-4-pyridin-2-yl-1H-imidazol-2-yl)benzamide co-treated with FGF2 protein] results in increased expression of MFAP2 protein (PMID 37664457)
- [the compound co-treated with 4-(5-benzo(1,3)dioxol-5-yl-4-pyridin-2-yl-1H-imidazol-2-yl)benzamide co-treated with FGF2 protein] results in increased expression of MINPP1 protein (PMID 37664457)
- [the compound co-treated with 4-(5-benzo(1,3)dioxol-5-yl-4-pyridin-2-yl-1H-imidazol-2-yl)benzamide co-treated with FGF2 protein] results in increased expression of MOGS protein (PMID 37664457)
- [the compound co-treated with 4-(5-benzo(1,3)dioxol-5-yl-4-pyridin-2-yl-1H-imidazol-2-yl)benzamide co-treated with FGF2 protein] results in increased expression of MRE11 protein (PMID 37664457)
- [the compound co-treated with 4-(5-benzo(1,3)dioxol-5-yl-4-pyridin-2-yl-1H-imidazol-2-yl)benzamide co-treated with FGF2 protein] results in increased expression of MSI1 protein (PMID 37664457)
- [the compound co-treated with 4-(5-benzo(1,3)dioxol-5-yl-4-pyridin-2-yl-1H-imidazol-2-yl)benzamide co-treated with FGF2 protein] results in increased expression of MTA1 protein (PMID 37664457)
- [the compound co-treated with 4-(5-benzo(1,3)dioxol-5-yl-4-pyridin-2-yl-1H-imidazol-2-yl)benzamide co-treated with FGF2 protein] results in increased expression of MTA2 protein (PMID 37664457)
- [the compound co-treated with 4-(5-benzo(1,3)dioxol-5-yl-4-pyridin-2-yl-1H-imidazol-2-yl)benzamide co-treated with FGF2 protein] results in increased expression of MTCH2 protein (PMID 37664457)
- [the compound co-treated with 4-(5-benzo(1,3)dioxol-5-yl-4-pyridin-2-yl-1H-imidazol-2-yl)benzamide co-treated with FGF2 protein] results in increased expression of MTPN protein (PMID 37664457)
- [the compound co-treated with 4-(5-benzo(1,3)dioxol-5-yl-4-pyridin-2-yl-1H-imidazol-2-yl)benzamide co-treated with FGF2 protein] results in increased expression of MYEF2 protein (PMID 37664457)
- [the compound co-treated with 4-(5-benzo(1,3)dioxol-5-yl-4-pyridin-2-yl-1H-imidazol-2-yl)benzamide co-treated with FGF2 protein] results in increased expression of MYO6 protein (PMID 37664457)
- [the compound co-treated with 4-(5-benzo(1,3)dioxol-5-yl-4-pyridin-2-yl-1H-imidazol-2-yl)benzamide co-treated with FGF2 protein] results in increased expression of NAP1L1 protein (PMID 37664457)
- [the compound co-treated with 4-(5-benzo(1,3)dioxol-5-yl-4-pyridin-2-yl-1H-imidazol-2-yl)benzamide co-treated with FGF2 protein] results in increased expression of NAP1L4 protein (PMID 37664457)
- [the compound co-treated with 4-(5-benzo(1,3)dioxol-5-yl-4-pyridin-2-yl-1H-imidazol-2-yl)benzamide co-treated with FGF2 protein] results in increased expression of NAPA protein (PMID 37664457)
- [the compound co-treated with 4-(5-benzo(1,3)dioxol-5-yl-4-pyridin-2-yl-1H-imidazol-2-yl)benzamide co-treated with FGF2 protein] results in increased expression of NAV1 protein (PMID 37664457)
- [the compound co-treated with 4-(5-benzo(1,3)dioxol-5-yl-4-pyridin-2-yl-1H-imidazol-2-yl)benzamide co-treated with FGF2 protein] results in increased expression of NAXE protein (PMID 37664457)
- [the compound co-treated with 4-(5-benzo(1,3)dioxol-5-yl-4-pyridin-2-yl-1H-imidazol-2-yl)benzamide co-treated with FGF2 protein] results in increased expression of NCALD protein (PMID 37664457)
- [the compound co-treated with 4-(5-benzo(1,3)dioxol-5-yl-4-pyridin-2-yl-1H-imidazol-2-yl)benzamide co-treated with FGF2 protein] results in increased expression of NCAM1 protein (PMID 37664457)
- [the compound co-treated with 4-(5-benzo(1,3)dioxol-5-yl-4-pyridin-2-yl-1H-imidazol-2-yl)benzamide co-treated with FGF2 protein] results in increased expression of NCKAP1 protein (PMID 37664457)
- [the compound co-treated with 4-(5-benzo(1,3)dioxol-5-yl-4-pyridin-2-yl-1H-imidazol-2-yl)benzamide co-treated with FGF2 protein] results in increased expression of NCOA5 protein (PMID 37664457)
- [the compound co-treated with 4-(5-benzo(1,3)dioxol-5-yl-4-pyridin-2-yl-1H-imidazol-2-yl)benzamide co-treated with FGF2 protein] results in increased expression of NCSTN protein (PMID 37664457)
- [the compound co-treated with 4-(5-benzo(1,3)dioxol-5-yl-4-pyridin-2-yl-1H-imidazol-2-yl)benzamide co-treated with FGF2 protein] results in increased expression of NDC80 protein (PMID 37664457)
- [the compound co-treated with 4-(5-benzo(1,3)dioxol-5-yl-4-pyridin-2-yl-1H-imidazol-2-yl)benzamide co-treated with FGF2 protein] results in increased expression of NEFM protein (PMID 37664457)
- [the compound co-treated with 4-(5-benzo(1,3)dioxol-5-yl-4-pyridin-2-yl-1H-imidazol-2-yl)benzamide co-treated with FGF2 protein] results in increased expression of NEK9 protein (PMID 37664457)
- [the compound co-treated with 4-(5-benzo(1,3)dioxol-5-yl-4-pyridin-2-yl-1H-imidazol-2-yl)benzamide co-treated with FGF2 protein] results in increased expression of NELFB protein (PMID 37664457)
- [the compound co-treated with 4-(5-benzo(1,3)dioxol-5-yl-4-pyridin-2-yl-1H-imidazol-2-yl)benzamide co-treated with FGF2 protein] results in increased expression of NELFCD protein (PMID 37664457)
- [the compound co-treated with 4-(5-benzo(1,3)dioxol-5-yl-4-pyridin-2-yl-1H-imidazol-2-yl)benzamide co-treated with FGF2 protein] results in increased expression of NELFE protein (PMID 37664457)
- [the compound co-treated with 4-(5-benzo(1,3)dioxol-5-yl-4-pyridin-2-yl-1H-imidazol-2-yl)benzamide co-treated with FGF2 protein] results in increased expression of NES mRNA (PMID 37664457)
- [the compound co-treated with 4-(5-benzo(1,3)dioxol-5-yl-4-pyridin-2-yl-1H-imidazol-2-yl)benzamide co-treated with FGF2 protein] results in increased expression of NES protein (PMID 37664457)
- [the compound co-treated with 4-(5-benzo(1,3)dioxol-5-yl-4-pyridin-2-yl-1H-imidazol-2-yl)benzamide co-treated with FGF2 protein] results in increased expression of NIPSNAP1 protein (PMID 37664457)
- [the compound co-treated with 4-(5-benzo(1,3)dioxol-5-yl-4-pyridin-2-yl-1H-imidazol-2-yl)benzamide co-treated with FGF2 protein] results in increased expression of NIT2 protein (PMID 37664457)
- [the compound co-treated with 4-(5-benzo(1,3)dioxol-5-yl-4-pyridin-2-yl-1H-imidazol-2-yl)benzamide co-treated with FGF2 protein] results in increased expression of NNT protein (PMID 37664457)
- [the compound co-treated with 4-(5-benzo(1,3)dioxol-5-yl-4-pyridin-2-yl-1H-imidazol-2-yl)benzamide co-treated with FGF2 protein] results in increased expression of NONO protein (PMID 37664457)
- [the compound co-treated with 4-(5-benzo(1,3)dioxol-5-yl-4-pyridin-2-yl-1H-imidazol-2-yl)benzamide co-treated with FGF2 protein] results in increased expression of NOVA1 protein (PMID 37664457)
- [the compound co-treated with 4-(5-benzo(1,3)dioxol-5-yl-4-pyridin-2-yl-1H-imidazol-2-yl)benzamide co-treated with FGF2 protein] results in increased expression of NOVA2 protein (PMID 37664457)
- [the compound co-treated with 4-(5-benzo(1,3)dioxol-5-yl-4-pyridin-2-yl-1H-imidazol-2-yl)benzamide co-treated with FGF2 protein] results in increased expression of NPC2 protein (PMID 37664457)
- [the compound co-treated with 4-(5-benzo(1,3)dioxol-5-yl-4-pyridin-2-yl-1H-imidazol-2-yl)benzamide co-treated with FGF2 protein] results in increased expression of NRAS protein (PMID 37664457)
- [the compound co-treated with 4-(5-benzo(1,3)dioxol-5-yl-4-pyridin-2-yl-1H-imidazol-2-yl)benzamide co-treated with FGF2 protein] results in increased expression of NRBP1 protein (PMID 37664457)
- [the compound co-treated with 4-(5-benzo(1,3)dioxol-5-yl-4-pyridin-2-yl-1H-imidazol-2-yl)benzamide co-treated with FGF2 protein] results in increased expression of NSFL1C protein (PMID 37664457)
- [the compound co-treated with 4-(5-benzo(1,3)dioxol-5-yl-4-pyridin-2-yl-1H-imidazol-2-yl)benzamide co-treated with FGF2 protein] results in increased expression of NSF protein (PMID 37664457)
- [the compound co-treated with 4-(5-benzo(1,3)dioxol-5-yl-4-pyridin-2-yl-1H-imidazol-2-yl)benzamide co-treated with FGF2 protein] results in increased expression of NT5C2 protein (PMID 37664457)
- [the compound co-treated with 4-(5-benzo(1,3)dioxol-5-yl-4-pyridin-2-yl-1H-imidazol-2-yl)benzamide co-treated with FGF2 protein] results in increased expression of NUBP1 protein (PMID 37664457)
- [the compound co-treated with 4-(5-benzo(1,3)dioxol-5-yl-4-pyridin-2-yl-1H-imidazol-2-yl)benzamide co-treated with FGF2 protein] results in increased expression of NUCB1 protein (PMID 37664457)
- [the compound co-treated with 4-(5-benzo(1,3)dioxol-5-yl-4-pyridin-2-yl-1H-imidazol-2-yl)benzamide co-treated with FGF2 protein] results in increased expression of NUCKS1 protein (PMID 37664457)
- [the compound co-treated with 4-(5-benzo(1,3)dioxol-5-yl-4-pyridin-2-yl-1H-imidazol-2-yl)benzamide co-treated with FGF2 protein] results in increased expression of NUDCD2 protein (PMID 37664457)
- [the compound co-treated with 4-(5-benzo(1,3)dioxol-5-yl-4-pyridin-2-yl-1H-imidazol-2-yl)benzamide co-treated with FGF2 protein] results in increased expression of NUDT11 protein (PMID 37664457)
- [the compound co-treated with 4-(5-benzo(1,3)dioxol-5-yl-4-pyridin-2-yl-1H-imidazol-2-yl)benzamide co-treated with FGF2 protein] results in increased expression of NUMA1 protein (PMID 37664457)
- [the compound co-treated with 4-(5-benzo(1,3)dioxol-5-yl-4-pyridin-2-yl-1H-imidazol-2-yl)benzamide co-treated with FGF2 protein] results in increased expression of NUP210 protein (PMID 37664457)
- [the compound co-treated with 4-(5-benzo(1,3)dioxol-5-yl-4-pyridin-2-yl-1H-imidazol-2-yl)benzamide co-treated with FGF2 protein] results in increased expression of NUTF2 protein (PMID 37664457)
- [the compound co-treated with 4-(5-benzo(1,3)dioxol-5-yl-4-pyridin-2-yl-1H-imidazol-2-yl)benzamide co-treated with FGF2 protein] results in increased expression of NXN protein (PMID 37664457)
- [the compound co-treated with 4-(5-benzo(1,3)dioxol-5-yl-4-pyridin-2-yl-1H-imidazol-2-yl)benzamide co-treated with FGF2 protein] results in increased expression of OGA protein (PMID 37664457)
- [the compound co-treated with 4-(5-benzo(1,3)dioxol-5-yl-4-pyridin-2-yl-1H-imidazol-2-yl)benzamide co-treated with FGF2 protein] results in increased expression of OLA1 protein (PMID 37664457)
- [the compound co-treated with 4-(5-benzo(1,3)dioxol-5-yl-4-pyridin-2-yl-1H-imidazol-2-yl)benzamide co-treated with FGF2 protein] results in increased expression of OSBPL8 protein (PMID 37664457)
- [the compound co-treated with 4-(5-benzo(1,3)dioxol-5-yl-4-pyridin-2-yl-1H-imidazol-2-yl)benzamide co-treated with FGF2 protein] results in increased expression of OTUB1 protein (PMID 37664457)
- [the compound co-treated with 4-(5-benzo(1,3)dioxol-5-yl-4-pyridin-2-yl-1H-imidazol-2-yl)benzamide co-treated with FGF2 protein] results in increased expression of OXSR1 protein (PMID 37664457)
- [the compound co-treated with 4-(5-benzo(1,3)dioxol-5-yl-4-pyridin-2-yl-1H-imidazol-2-yl)benzamide co-treated with FGF2 protein] results in increased expression of P4HA1 protein (PMID 37664457)
- [the compound co-treated with 4-(5-benzo(1,3)dioxol-5-yl-4-pyridin-2-yl-1H-imidazol-2-yl)benzamide co-treated with FGF2 protein] results in increased expression of PAFAH1B1 protein (PMID 37664457)
- [the compound co-treated with 4-(5-benzo(1,3)dioxol-5-yl-4-pyridin-2-yl-1H-imidazol-2-yl)benzamide co-treated with FGF2 protein] results in increased expression of PAFAH1B2 protein (PMID 37664457)
- [the compound co-treated with 4-(5-benzo(1,3)dioxol-5-yl-4-pyridin-2-yl-1H-imidazol-2-yl)benzamide co-treated with FGF2 protein] results in increased expression of PAFAH1B3 protein (PMID 37664457)
- [the compound co-treated with 4-(5-benzo(1,3)dioxol-5-yl-4-pyridin-2-yl-1H-imidazol-2-yl)benzamide co-treated with FGF2 protein] results in increased expression of PAIP1 protein (PMID 37664457)
- [the compound co-treated with 4-(5-benzo(1,3)dioxol-5-yl-4-pyridin-2-yl-1H-imidazol-2-yl)benzamide co-treated with FGF2 protein] results in increased expression of PAK2 protein (PMID 37664457)
- [the compound co-treated with 4-(5-benzo(1,3)dioxol-5-yl-4-pyridin-2-yl-1H-imidazol-2-yl)benzamide co-treated with FGF2 protein] results in increased expression of PALLD protein (PMID 37664457)
- [the compound co-treated with 4-(5-benzo(1,3)dioxol-5-yl-4-pyridin-2-yl-1H-imidazol-2-yl)benzamide co-treated with FGF2 protein] results in increased expression of PANK4 protein (PMID 37664457)
- [the compound co-treated with 4-(5-benzo(1,3)dioxol-5-yl-4-pyridin-2-yl-1H-imidazol-2-yl)benzamide co-treated with FGF2 protein] results in increased expression of PBRM1 protein (PMID 37664457)
- [the compound co-treated with 4-(5-benzo(1,3)dioxol-5-yl-4-pyridin-2-yl-1H-imidazol-2-yl)benzamide co-treated with FGF2 protein] results in increased expression of PCCA protein (PMID 37664457)
- [the compound co-treated with 4-(5-benzo(1,3)dioxol-5-yl-4-pyridin-2-yl-1H-imidazol-2-yl)benzamide co-treated with FGF2 protein] results in increased expression of PCMT1 protein (PMID 37664457)
- [the compound co-treated with 4-(5-benzo(1,3)dioxol-5-yl-4-pyridin-2-yl-1H-imidazol-2-yl)benzamide co-treated with FGF2 protein] results in increased expression of PCNA protein (PMID 37664457)
- [the compound co-treated with 4-(5-benzo(1,3)dioxol-5-yl-4-pyridin-2-yl-1H-imidazol-2-yl)benzamide co-treated with FGF2 protein] results in increased expression of PCYOX1 protein (PMID 37664457)
- [the compound co-treated with 4-(5-benzo(1,3)dioxol-5-yl-4-pyridin-2-yl-1H-imidazol-2-yl)benzamide co-treated with FGF2 protein] results in increased expression of PDCD4 protein (PMID 37664457)
- [the compound co-treated with 4-(5-benzo(1,3)dioxol-5-yl-4-pyridin-2-yl-1H-imidazol-2-yl)benzamide co-treated with FGF2 protein] results in increased expression of PDCD5 protein (PMID 37664457)
- [the compound co-treated with 4-(5-benzo(1,3)dioxol-5-yl-4-pyridin-2-yl-1H-imidazol-2-yl)benzamide co-treated with FGF2 protein] results in increased expression of PDCD6IP protein (PMID 37664457)
- [the compound co-treated with 4-(5-benzo(1,3)dioxol-5-yl-4-pyridin-2-yl-1H-imidazol-2-yl)benzamide co-treated with FGF2 protein] results in increased expression of PDCD6 protein (PMID 37664457)
- [the compound co-treated with 4-(5-benzo(1,3)dioxol-5-yl-4-pyridin-2-yl-1H-imidazol-2-yl)benzamide co-treated with FGF2 protein] results in increased expression of PDS5A protein (PMID 37664457)
- [the compound co-treated with 4-(5-benzo(1,3)dioxol-5-yl-4-pyridin-2-yl-1H-imidazol-2-yl)benzamide co-treated with FGF2 protein] results in increased expression of PEA15 protein (PMID 37664457)
- [the compound co-treated with 4-(5-benzo(1,3)dioxol-5-yl-4-pyridin-2-yl-1H-imidazol-2-yl)benzamide co-treated with FGF2 protein] results in increased expression of PFDN1 protein (PMID 37664457)
- [the compound co-treated with 4-(5-benzo(1,3)dioxol-5-yl-4-pyridin-2-yl-1H-imidazol-2-yl)benzamide co-treated with FGF2 protein] results in increased expression of PFDN2 protein (PMID 37664457)
- [the compound co-treated with 4-(5-benzo(1,3)dioxol-5-yl-4-pyridin-2-yl-1H-imidazol-2-yl)benzamide co-treated with FGF2 protein] results in increased expression of PFDN5 protein (PMID 37664457)
- [the compound co-treated with 4-(5-benzo(1,3)dioxol-5-yl-4-pyridin-2-yl-1H-imidazol-2-yl)benzamide co-treated with FGF2 protein] results in increased expression of PFKL protein (PMID 37664457)
- [the compound co-treated with 4-(5-benzo(1,3)dioxol-5-yl-4-pyridin-2-yl-1H-imidazol-2-yl)benzamide co-treated with FGF2 protein] results in increased expression of PFKM protein (PMID 37664457)
- [the compound co-treated with 4-(5-benzo(1,3)dioxol-5-yl-4-pyridin-2-yl-1H-imidazol-2-yl)benzamide co-treated with FGF2 protein] results in increased expression of PFN2 protein (PMID 37664457)
- [the compound co-treated with 4-(5-benzo(1,3)dioxol-5-yl-4-pyridin-2-yl-1H-imidazol-2-yl)benzamide co-treated with FGF2 protein] results in increased expression of PGD protein (PMID 37664457)
- [the compound co-treated with 4-(5-benzo(1,3)dioxol-5-yl-4-pyridin-2-yl-1H-imidazol-2-yl)benzamide co-treated with FGF2 protein] results in increased expression of PGLS protein (PMID 37664457)
- [the compound co-treated with 4-(5-benzo(1,3)dioxol-5-yl-4-pyridin-2-yl-1H-imidazol-2-yl)benzamide co-treated with FGF2 protein] results in increased expression of PGM2 protein (PMID 37664457)
- [the compound co-treated with 4-(5-benzo(1,3)dioxol-5-yl-4-pyridin-2-yl-1H-imidazol-2-yl)benzamide co-treated with FGF2 protein] results in increased expression of PHF6 protein (PMID 37664457)
- [the compound co-treated with 4-(5-benzo(1,3)dioxol-5-yl-4-pyridin-2-yl-1H-imidazol-2-yl)benzamide co-treated with FGF2 protein] results in increased expression of PHPT1 protein (PMID 37664457)
- [the compound co-treated with 4-(5-benzo(1,3)dioxol-5-yl-4-pyridin-2-yl-1H-imidazol-2-yl)benzamide co-treated with FGF2 protein] results in increased expression of PITHD1 protein (PMID 37664457)
- [the compound co-treated with 4-(5-benzo(1,3)dioxol-5-yl-4-pyridin-2-yl-1H-imidazol-2-yl)benzamide co-treated with FGF2 protein] results in increased expression of PKM protein (PMID 37664457)
- [the compound co-treated with 4-(5-benzo(1,3)dioxol-5-yl-4-pyridin-2-yl-1H-imidazol-2-yl)benzamide co-treated with FGF2 protein] results in increased expression of PLBD2 protein (PMID 37664457)
- [the compound co-treated with 4-(5-benzo(1,3)dioxol-5-yl-4-pyridin-2-yl-1H-imidazol-2-yl)benzamide co-treated with FGF2 protein] results in increased expression of PLCD1 protein (PMID 37664457)
- [the compound co-treated with 4-(5-benzo(1,3)dioxol-5-yl-4-pyridin-2-yl-1H-imidazol-2-yl)benzamide co-treated with FGF2 protein] results in increased expression of PLCG1 protein (PMID 37664457)
- [the compound co-treated with 4-(5-benzo(1,3)dioxol-5-yl-4-pyridin-2-yl-1H-imidazol-2-yl)benzamide co-treated with FGF2 protein] results in increased expression of PLIN3 protein (PMID 37664457)
- [the compound co-treated with 4-(5-benzo(1,3)dioxol-5-yl-4-pyridin-2-yl-1H-imidazol-2-yl)benzamide co-treated with FGF2 protein] results in increased expression of PLPBP protein (PMID 37664457)
- [the compound co-treated with 4-(5-benzo(1,3)dioxol-5-yl-4-pyridin-2-yl-1H-imidazol-2-yl)benzamide co-treated with FGF2 protein] results in increased expression of POFUT1 protein (PMID 37664457)
- [the compound co-treated with 4-(5-benzo(1,3)dioxol-5-yl-4-pyridin-2-yl-1H-imidazol-2-yl)benzamide co-treated with FGF2 protein] results in increased expression of POLD1 protein (PMID 37664457)
- [the compound co-treated with 4-(5-benzo(1,3)dioxol-5-yl-4-pyridin-2-yl-1H-imidazol-2-yl)benzamide co-treated with FGF2 protein] results in increased expression of POLD2 protein (PMID 37664457)
- [the compound co-treated with 4-(5-benzo(1,3)dioxol-5-yl-4-pyridin-2-yl-1H-imidazol-2-yl)benzamide co-treated with FGF2 protein] results in increased expression of POLR2B protein (PMID 37664457)
- [the compound co-treated with 4-(5-benzo(1,3)dioxol-5-yl-4-pyridin-2-yl-1H-imidazol-2-yl)benzamide co-treated with FGF2 protein] results in increased expression of POR protein (PMID 37664457)

Compound: LDN 193189 (MeSH C554430)
